colistin A, colistin B biosynthetic gene cluster from Paenibacillus alvei (MIBiG BGC0001192)

Organism: Paenibacillus alvei (NCBI taxon 44250)
Biosynthetic class: NRPS, Type I
Locus: KP262070.1
Annotation: completeness unknown, quality questionable.

Compounds
- colistin A: C53H100N16O13, 1168.7656 Da; SMILES CC[C@@H](C)CCCCC(=O)N[C@@H](CCN)C(=O)N[C@@H]([C@@H](C)O)C(=O)N[C@@H](CCN)C(=O)N[C@H]1CCNC(=O)[C@@H](NC(=O)[C@@H](NC(=O)[C@@H](NC(=O)[C@@H](NC(=O)[C@H](NC(=O)[C@@H](NC1=O)CCN)CC(C)C)CC(C)C)CCN)CCN)[C@@H](C)O; bioactivity: antibacterial; database ids pubchem:202195
- colistin B: C52H98N16O13, 1154.7499 Da; SMILES C[C@H]([C@H]1C(=O)NCC[C@@H](C(=O)N[C@H](C(=O)N[C@@H](C(=O)N[C@H](C(=O)N[C@H](C(=O)N[C@H](C(=O)N1)CCN)CCN)CC(C)C)CC(C)C)CCN)NC(=O)[C@H](CCN)NC(=O)[C@H]([C@@H](C)O)NC(=O)[C@H](CCN)NC(=O)CCCCC(C)C)O; bioactivity: antibacterial; database ids pubchem:25138298

Genes, in cluster order
- AJM89735.1 (4998 aa, + strand): PmxA. predicted role: biosynthetic; domain order AMP-binding - PCP - Epimerization - TIGR01720 - Condensation_DCL - AMP-binding - PCP - Condensation_LCL - AMP-binding - PCP - Condensation_LCL - AMP-binding - PCP - Condensation_LCL
- AJM89734.1 (1102 aa, + strand): PmxB. predicted role: biosynthetic; domain order AMP-binding - PCP - Thioesterase
- AJM89736.1 (608 aa, + strand): PmxC. predicted role: transport
- AJM89737.1 (577 aa, + strand): PmxD. predicted role: transport
- AJM89738.1 (6292 aa, + strand): PmxE. predicted role: biosynthetic; domain order Condensation_Starter - AMP-binding - PCP - Condensation_LCL - AMP-binding - PCP - Condensation_LCL - AMP-binding - PCP - Epimerization - TIGR01720 - Condensation_DCL - AMP-binding - PCP - Condensation_LCL - AMP-binding - PCP - Condensation_LCL

Assembly line
Modules named Unk have no recorded position, so they may be out of order or listed twice.
Module Unk01 on AJM89734.1 (NRPS type1): adenylation selecting threonine [Structure-based inference; Sequence-based prediction]
Module Unk02 on AJM89735.1 (NRPS type1): adenylation selecting leucine [Structure-based inference; Sequence-based prediction]
Module Unk03 on AJM89735.1 (NRPS type1): adenylation selecting leucine [Structure-based inference; Sequence-based prediction]
Module Unk04 on AJM89735.1 (NRPS type1): adenylation selecting 2,4-diaminobutyric acid [Structure-based inference; Sequence-based prediction]
Module Unk05 on AJM89735.1 (NRPS type1): adenylation selecting 2,4-diaminobutyric acid [Structure-based inference; Sequence-based prediction]
Module Unk06 on AJM89738.1 (NRPS type1): adenylation selecting 2,4-diaminobutyric acid [Structure-based inference; Sequence-based prediction]
Module Unk07 on AJM89738.1 (NRPS type1): adenylation selecting threonine [Structure-based inference; Sequence-based prediction]
Module Unk08 on AJM89738.1 (NRPS type1): adenylation selecting 2,4-diaminobutyric acid [Structure-based inference; Sequence-based prediction]
Module Unk09 on AJM89738.1 (NRPS type1): adenylation selecting 2,4-diaminobutyric acid [Structure-based inference; Sequence-based prediction]
Module Unk10 on AJM89738.1 (NRPS type1): adenylation selecting 2,4-diaminobutyric acid [Structure-based inference; Sequence-based prediction]

References: PMID 25609230